Organism: Pseudomonas aeruginosa PAO1
Location: Outer Membrane Vesicle
General function: regulation of transcription, DNA-templated, DNA-templated transcription, initiation
Specific function: DNA binding, sequence-specific DNA binding transcription factor activity, sigma factor activity

## Gene Ontology
Function: DNA binding; sequence-specific DNA binding transcription factor activity; sigma factor activity
Process: regulation of transcription, DNA-templated; DNA-templated transcription, initiation

Protein: sigma factor RpoD (rpoD, PA0576); also called rpoDA